FCERI: pathway-derived functional interactions
Reactome functional interaction network. Organism: Homo sapiens.

FCERI acts on [activation] GRB2, PIK3CA, PIK3R1, SHC1, VAV1.
FCERI is functionally linked, without direction, to [same complex, same reaction] JAK2.
FCERI is functionally linked, without direction, to [same complex] FCER1G.